Triosephosphate isomerase (gene TPIA, UniProt Q8E0H0, HMDBP13289); also called TIM, TPI, Triose-phosphate isomerase

Organism: Streptococcus agalactiae 2603V/R
EC: 5.3.1.1
Specific function: Involved in the gluconeogenesis. Catalyzes stereospecifically the conversion of dihydroxyacetone phosphate (DHAP) to D-glyceraldehyde-3-phosphate (G3P).
Domains: TIM (PF00121)

Reactions:
Glyceraldehyde 3-phosphate = Dihydroxyacetone phosphate (experimental data; R01015)

Pathways:
Biosynthesis of amino acids (map01230); Biosynthesis of secondary metabolites (map01110); Carbon metabolism (map01200); Fructose and mannose metabolism (map00051); gluconeogenesis; glycolysis; Glycolysis / Gluconeogenesis (map00010); Inositol phosphate metabolism (map00562); Microbial metabolism in diverse environments (map01120)

Gene Ontology:
Biological process: gluconeogenesis; glycolysis
Cellular component: cytoplasm
Molecular function: triose-phosphate isomerase activity

References:
PMID 12200547